MYOG
Organism: Homo sapiens
Identifier: P15173
Protein name: Myogenin

Regulation collected from pathway and interaction resources:
- CAMK2A (Calcium/calmodulin-dependent protein kinase type II subunit alpha) acts on MYOG [phosphoELM; PMID 14751541, 14966278]
- CSRP3 (Cysteine and glycine-rich protein 3) activates MYOG [HINT, HPRD, Lit-BM-17, SIGNOR; PMID 24860983, 9234731]
- MDFI (MyoD family inhibitor) inhibits MYOG [HPRD, Lit-BM-17, SIGNOR, SPIKE; PMID 8797820, 16713569]
- POLR2C (DNA-directed RNA polymerase II subunit RPB3) activates MYOG [HINT, HPRD, Lit-BM-17, Wang; PMID 12207009, 12860379]
- CCND1+CDK4 complex inhibits MYOG [SIGNOR; PMID 21902831]
- CDK4 (Cyclin-dependent kinase 4) inhibits MYOG [SIGNOR; PMID 21902831]
- CIITA (MHC class II transactivator) inhibits MYOG [SIGNOR; PMID 28163303]
- TBX2 (T-box transcription factor TBX2) inhibits MYOG [SIGNOR; PMID 24470334]
- Signalling regulators without a cited paper, each activates MYOG: IL4 [Wang]
- MYOD1 (Myoblast determination protein 1) induces transcription of MYOG [ARACNe-GTEx, ExTRI, NTNU.Curated, PAZAR, SIGNOR, DoRothEA confidence D; PMID 10548518, 11279181, 11784084, 12101422, 12578986, 12694204, 12782625, 15149596, 15798192, 1581290, 15870273, 16847330, 16858404, 16901893, 1718977, 17562853, 17932502, 17940050, 18676376, 19723804, 20026657, 20466877, 21543328, 21892963, 22710712, 22773876, 24550007, 2560751, 7852366, 8119948, 9571041]
- MYOG (Myogenin) induces transcription of MYOG [ExTRI, SIGNOR; PMID 10861859, 11784084, 12040025, 12782625, 1324403, 15870273, 1659574, 16847330, 17194702, 17873280, 18676817, 19008232, 19661918, 19949307, 21543328, 21625269, 22426358, 22773876, 23079703, 23211595, 24934157, 2560751, 7601128, 8954080]
- MEF2A (Myocyte-specific enhancer factor 2A) induces transcription of MYOG [ExTRI, NTNU.Curated, PAZAR, DoRothEA confidence D; PMID 10548518, 10973962, 12694204, 1324403, 17940050, 20498275, 7601128, 8006037, 8264638]
- MYF5 (Myogenic factor 5) induces transcription of MYOG [ExTRI, GEREDB, Pavlidis2021; PMID 10548518, 11784084, 1315706, 1341049, 14724123]
- MEF2C (Myocyte-specific enhancer factor 2C) induces transcription of MYOG [ExTRI, GEREDB, ORegAnno, Pavlidis2021, DoRothEA confidence D; PMID 10617583, 15044954, 17932502, 18086704]
- ELF4 (ETS-related transcription factor Elf-4) induces transcription of MYOG [ExTRI, ORegAnno; PMID 12058061, 23079703, 15933209]
- SIX1 (Homeobox protein SIX1) induces transcription of MYOG [ExTRI, SIGNOR; PMID 20498275, 23079703, 9826681]
- FOXO1 (Forkhead box protein O1) induces transcription of MYOG [ExTRI, NTNU.Curated; PMID 17922034, 22710712]
- HEY1 (Hairy/enhancer-of-split related with YRPW motif protein 1) represses transcription of MYOG [ExTRI, SIGNOR; PMID 11279181, 19917614]
- MBD2 (Methyl-CpG-binding domain protein 2) induces transcription of MYOG [ExTRI, TRRUST, DoRothEA confidence D; PMID 19661918, 19949307]
- ACTL6A+ARID1A+ARID1B+ARID2+MEF2D+MYOG+SMARCA4+SMARCB1+SMARCC1+SMARCC2+SMARCD1+SMARCE1 complex induces transcription of MYOG [SIGNOR; PMID 17194702]
- DACH2 (Dachshund homolog 2) represses transcription of MYOG [SIGNOR; PMID 17075071]
- JARID2 (Protein Jumonji) represses transcription of MYOG [SIGNOR; PMID 23435416]
- MEFV (Pyrin) regulates transcription of MYOG [ORegAnno; PMID 15933209]
- NFATC2 (Nuclear factor of activated T-cells, cytoplasmic 2) induces transcription of MYOG [ExTRI, SIGNOR; PMID 18676376]
- NFIA (Nuclear factor 1 A-type) induces transcription of MYOG [SIGNOR; PMID 32991581]
- SKIL (Ski-like protein) represses transcription of MYOG [GOA; PMID 16966324]
- SMARCD3 (SWI/SNF-related matrix-associated actin-dependent regulator of chromatin subfamily D member 3) induces transcription of MYOG [SIGNOR; PMID 15870273]
- SOX8 (Transcription factor SOX-8) represses transcription of MYOG [ExTRI, NTNU.Curated; PMID 12782625]
- ZNHIT1 (Zinc finger HIT domain-containing protein 1) induces transcription of MYOG [SIGNOR; PMID 20473270]
- Transcription factors without a cited paper, each regulates transcription of MYOG: NR2F2 [TFe, DoRothEA confidence A]
- Phosphorylation at Thr87 by CAMK2A [KEA; PMID 14751541, 14966278]
- Binding partners, no direction known: CLUAP1 [HuRI, IntAct; PMID 25416956, 31515488, 32296183]; H2AP [HuRI, IntAct; PMID 25416956, 32296183]; ID1 [Cui2007, HPRD, HuRI, IntAct, NetPath, Wang; PMID 9242638, 32296183]; ID2 [Cui2007, HPRD, NetPath, Wang; PMID 9242638]; ID3 [Cui2007, HPRD, NetPath, Wang; PMID 9242638]; IKBIP [HuRI, IntAct; PMID 25416956, 31515488, 32296183]; MLH1 [HINT, HuRI, IntAct; PMID 25910212, 25416956, 29892012, 31515488, 32296183]; SRF [BioGRID, HINT, HPRD, Lit-BM-17, SPIKE; PMID 10082523, 8617811]; TCF3 [BioGRID, DIP, HINT, HPRD, Lit-BM-17; PMID 1325437, 2163343, 33961781, 9242638, 26186194]

Intercellular roles and location: intracellular
SIGNOR pathways: Rhabdomyosarcoma
NetPath pathways: Inhibitor of differentiation (ID)